7-Cyano-7-deazaguanine (cpd14718) in ModelSEED biochemistry

formula C7H5N5O, charge 0, mass 175.0; SMILES N#Cc1c[nH]c2nc(N)[nH]c(=O)c12; InChIKey FMKSMYDYKXQYRV-UHFFFAOYSA-N

Synonyms: 2-AMINO-4-OXO-4,7-DIHYDRO-3H-PYRROLO[2,3-D]PYRIMIDINE-5-CARBONITRILE; 2-amino-4-oxo-4,7-dihydro-3H-pyrrolo[2,3-d]pyrimidine-5-carbonitrile; 7-CN-7-deazaG; 7-Cyano-7-carbaguanine; 7-cyano-7-carbaguanine; preQ(0); preQ0

KEGG C15996; MetaCyc 7-CYANO-7-DEAZAGUANINE; ChEBI 45075; BiGG preq0

Formed in:
- 2 NADP + Base Q <=> 2 NADPH + 3 H+ + 7-Cyano-7-deazaguanine (rxn07436, EC 1.7.1.13)
- ATP + NH3 + 7-Carboxy-7-carbaguanine => H2O + ADP + Phosphate + H+ + 7-Cyano-7-deazaguanine (rxn16824, EC 6.3.4.20)
- PPi + 5-phospho-alpha-D-ribose-1-preQ0 <=> PRPP + 7-Cyano-7-deazaguanine (rxn22468, EC 2.4.2.-)
- 2 NADP + 7-Aminomethyl-7-carbaguanine <=> 2 NADPH + 3 H+ + 7-Cyano-7-deazaguanine (rxn39829, EC 1.7.1.13)
- 7-Cyano-7-deazaguanine [outside] <=> 7-Cyano-7-deazaguanine [inside] (rxn58721)
Consumed in:
- 7-Cyano-7-deazaguanine + Guanine15-in-tRNA-with-GUN-anticodon <=> Guanine + tRNA-PreQ0 (rxn22465, EC 2.4.2.-, 2.4.2.48)
- 7-Cyano-7-deazaguanine + guanosine(15) in tRNA <=> Guanine + 7-cyano-7-carbaguanosine(15) in tRNA (rxn51668)